Decreased, GABA leads to Reduced, GABA-A receptor activation
Key event relationship 1552, AOP-Wiki
Upstream event: Decreased, GABA
Downstream event: Reduced, GABA-A receptor activation

Part of:
- presynaptic neuron 2 repression to epilepsy (AOP 231)